MNXR96365: Benzaldehyde dehydrogenase

Reaction: NADH (MNXM10) + 2 H(+) (MNXM1) + benzoate (MNXM217) = benzaldehyde (MNXM371) + NAD(+) (MNXM8) + H2O (WATER)
Mass and charge balanced.
EC numbers: 1.1.1.1 (alcohol dehydrogenase); 1.2.1.19 (aminobutyraldehyde dehydrogenase); 1.2.1.28 (benzaldehyde dehydrogenase (NAD(+))); 1.2.1.29 (aryl-aldehyde dehydrogenase); 1.2.1.3 (aldehyde dehydrogenase (NAD(+))); 1.2.1.31 (L-aminoadipate-semialdehyde dehydrogenase); 1.2.1.48 (long-chain-aldehyde dehydrogenase); 1.2.1.5 (aldehyde dehydrogenase [NAD(P)(+)]); 1.2.1.69 (fluoroacetaldehyde dehydrogenase)

The same reaction in each source database:
- BiGG BZDH (Benzaldehyde dehydrogenase): 2 H+ + Nicotinamide adenine dinucleotide - reduced + Benzoate = H2O H2O + Nicotinamide adenine dinucleotide + Benzaldehyde
- KEGG R01419 (benzaldehyde:NAD+ oxidoreductase): Benzaldehyde + NAD+ + H2O <=> Benzoate + NADH + H+
- KEGG R01486 (aromatic aldehyde:NAD+ oxidoreductase): Aromatic aldehyde + NAD+ + H2O <=> Aromatic acid + NADH + H+
- MetaCyc BENZALDEHYDE-DEHYDROGENASE-NAD+-RXN: benzaldehyde + H2O + NAD+ <=> benzoate + NADH + 2 H+
- Rhea 11840: benzaldehyde + NAD(+) + H2O = benzoate + NADH + 2 H(+)
- SABIO-RK 1606: NAD+ + H2O + Benzaldehyde = NADH + H+ + Benzoate
- ModelSEED rxn01032 (Benzaldehyde:NAD+ oxidoreductase; R01419; aromatic aldehyde:NAD+ oxidoreductase; benzaldehyde (NAD) dehydrogenase; benzaldehyde dehydrogenase (NAD); benzaldehyde dehydrogenase (NAD+); benzaldehyde dehydrogenase (nad+); benzaldehyde:NAD+ oxidoreductase): H2O + NAD + Benzaldehyde = NADH + 2 H+ + Benzoate
- ModelSEED rxn19224 (benzaldehyde:NAD+ oxidoreductase; BENZALDEHYDE-DEHYDROGENASE-NAD+-RXN.m; Benzaldehyde:NAD+ oxidoreductase; aromatic aldehyde:NAD+ oxidoreductase; benzaldehyde (NAD) dehydrogenase; benzaldehyde dehydrogenase (NAD); benzaldehyde dehydrogenase (NAD+); benzaldehyde dehydrogenase (nad+)): H2O + NAD + Benzaldehyde = NADH + 2 H+ + Benzoate
